Organism: Mus musculus

Ligands in cell-cell communication lists:
1. Rb1 (Retinoblastoma-associated protein): listed by Ding 2016

Receptor: Hdac2
Protein name: Histone deacetylase 2